MNXR201393: reaction in the MetaNetX namespace

Reaction: reduced [NADPH--hemoprotein reductase] + 3-dehydro-6-deoxo-28-norteasterone + O2 = oxidized [NADPH--hemoprotein reductase] + 3-dehydro-6alpha-hydroxy-28-norteasterone + H2O
Not balanced or not checked.

The same reaction in each source database:
- Rhea 70127: 3-dehydro-6-deoxo-28-norteasterone + reduced [NADPH--hemoprotein reductase] + O2 = 3-dehydro-6alpha-hydroxy-28-norteasterone + oxidized [NADPH--hemoprotein reductase] + H2O + H(+)
